TAF3: pathway-derived functional interactions
Reactome functional interaction network. Organism: Homo sapiens.

- TAF3 acts on [catalysis] TP53.
- TAF3 is acted on by [catalysis, same complex, shared input] CCNH, CDK7, ERCC2, ERCC3, GTF2F1, GTF2F2, GTF2H1, GTF2H2, GTF2H3, GTF2H4, GTF2H5, MNAT1, POLR2A, POLR2B, POLR2C, POLR2D, POLR2E, POLR2F, POLR2G, POLR2H, POLR2I, POLR2J, POLR2K, POLR2L.
- TAF3 is acted on by [expression control] SRF, ZEB1.
- TAF3 is functionally linked, without direction, to [same complex, shared input] GTF2A1, GTF2A2, GTF2B, GTF2E1, GTF2E2.
- TAF3 is functionally linked, without direction, to [same complex] TAF1, TAF10, TAF11, TAF12, TAF13, TAF15, TAF1L, TAF2, TAF4, TAF4B, TAF5, TAF6, TAF7, TAF9, TAF9B, TBP.